Reactions with no subsystem in Homo sapiens (part 9 of 12)
Subsystem of Bordbar2010_Macrophage_Metabolism (BioModels MODEL1011090001), a genome-scale metabolic model of Homo sapiens. It holds 1826 reactions.

- Keratan sulfate II biosynthesis, precursor 3 + UDPgalactose -> H+ + Keratan sulfate II biosynthesis, precursor 4 + UDP C9H11N2O12P2 in the Golgi. Beta-N-acetylglucosaminylglycopeptide beta-1,4-galactosyltransferase, Golgi, no gene assigned.
- Keratan sulfate II biosynthesis, precursor 4 + UDP-N-acetyl-D-glucosamine -> H+ + Keratan sulfate II biosynthesis, precursor 5 + UDP C9H11N2O12P2 in the Golgi. N-acetyllactosaminide beta-1,3-N-acetylglucosaminyltransferase, Golgi apparatus, no gene assigned.
- Keratan sulfate II biosynthesis, precursor 5 + 3'-Phosphoadenylyl sulfate -> H+ + Keratan sulfate II biosynthesis, precursor 6 + Adenosine 3',5'-bisphosphate in the Golgi. Galactose/N-acetylglucosamine 6-O-sulfotransferase, Golgi apparatus, no gene assigned.
- Keratan sulfate II biosynthesis, precursor 6 + UDPgalactose -> H+ + Keratan sulfate II biosynthesis, precursor 7 + UDP C9H11N2O12P2 in the Golgi. Beta-N-acetylglucosaminylglycopeptide beta-1,4-galactosyltransferase, Golgi, no gene assigned.
- Keratan sulfate II biosynthesis, precursor 7 + UDP-N-acetyl-D-glucosamine -> H+ + Keratan sulfate II biosynthesis, precursor 8 + UDP C9H11N2O12P2 in the Golgi. N-acetyllactosaminide beta-1,3-N-acetylglucosaminyltransferase, Golgi apparatus, no gene assigned.
- Keratan sulfate II biosynthesis, precursor 8 + 3'-Phosphoadenylyl sulfate -> H+ + Keratan sulfate II biosynthesis, precursor 9 + Adenosine 3',5'-bisphosphate in the Golgi. Galactose/N-acetylglucosamine 6-O-sulfotransferase, Golgi apparatus, no gene assigned.
- Keratan sulfate II biosynthesis, precursor 9 + UDPgalactose -> H+ + Keratan sulfate II biosynthesis, precursor 10 + UDP C9H11N2O12P2 in the Golgi. Beta-N-acetylglucosaminylglycopeptide beta-1,4-galactosyltransferase, Golgi, no gene assigned.
- Keratan sulfate II biosynthesis, precursor 10 + 3'-Phosphoadenylyl sulfate -> H+ + Keratan sulfate II (core 2-linked) + Adenosine 3',5'-bisphosphate in the Golgi. Galactose/N-acetylglucosamine 6-O-sulfotransferase, Golgi apparatus, no gene assigned.
- T antigen (core 1) + CMP-N-acetylneuraminate -> CMP C9H12N3O8P + H+ + ST antigen g in the Golgi. Beta-galactoside alpha-2,3-sialyltransferase (T antigen), no gene assigned.
- CMP-N-acetylneuraminate + ST antigen g -> CMP C9H12N3O8P + DsT antigen g + H+ in the Golgi. Alpha-N-acetylgalactosaminide alpha-2,6-sialyltransferase, no gene assigned.
- Tn antigen g + CMP-N-acetylneuraminate -> CMP C9H12N3O8P + H+ + STn antigen g in the Golgi. Alpha-N-acetylgalactosaminide alpha-2,6-sialyltransferase (EC 2.4.99.3), no gene assigned.
- D-Galactose + H+ + NADPH <-> Galactitol + NADP+ in the cytoplasm. D-Galactose:NADP+ 1-oxidoreductase (EC 1.1.1.21), no gene assigned.
- UDPgalactose + Xyl-L-Ser (protein) -> H+ + Gal-Xyl-L-Ser (protein) + UDP C9H11N2O12P2 in the Golgi. UDP-D-galactose:D-xylose galactosyltransferase, Golgi apparatus, no gene assigned.
- Gal-Xyl-L-Ser (protein) + UDPgalactose -> H+ + (Gal)2-Xyl-L-Ser (protein) + UDP C9H11N2O12P2 in the Golgi. UDP-D-galactose:galactosylxylose galactosyltransferase, Golgi apparatus (EC 2.4.1.134), no gene assigned.
- (Gal)2-Xyl-L-Ser (protein) + UDP-D-glucuronate -> cs,hs_linkage + H+ + UDP C9H11N2O12P2 in the Golgi. UDP-D-glucuronate:galactosylgalactosylxylose glucuronosyltransferase, Golgi apparatus, no gene assigned.
- cs,hs_linkage + UDP-N-acetyl-D-galactosamine -> Chondroitin sulfate precursor (GalNAc-GlcA-(Gal)2-Xyl-L-Ser (protein)) + H+ + UDP C9H11N2O12P2 in the Golgi. UDPGal-chondroitin acetylgalactosaminyltransferase I, Golgi, no gene assigned.
- Chondroitin sulfate precursor (GalNAc-GlcA-(Gal)2-Xyl-L-Ser (protein)) + 2 3'-Phosphoadenylyl sulfate -> cs_a,b,e_pre1 + 2 H+ + 2 Adenosine 3',5'-bisphosphate in the Golgi. Chondroitin 4-sulfotransferase, Golgi apparatus, no gene assigned.
- cs_a,b,e_pre1 + UDP-D-glucuronate -> cs_a,b_pre2 + H+ + UDP C9H11N2O12P2 in the Golgi. Chondroitin glucuronyltransferase II, Golgi apparatus, no gene assigned.
- cs_a,b_pre2 + UDP-N-acetyl-D-glucosamine -> cs_a,b_pre3 + H+ + UDP C9H11N2O12P2 in the Golgi. Uridine diphosphoacetylgalactosamine-chondroitin acetylgalactosaminyltransferase II, Golgi, no gene assigned.
- cs_a,b_pre3 + 3'-Phosphoadenylyl sulfate -> Chondroitin sulfate A (GalNAc4S-GlcA) proteoglycan + H+ + Adenosine 3',5'-bisphosphate in the Golgi. Chondroitin 4-sulfotransferase, Golgi apparatus, no gene assigned.
- cs_a,b,e_pre1 + 2 3'-Phosphoadenylyl sulfate -> Chondroitin sulfate E (GalNAc4,6diS-GlcA), precursor 2 + 2 H+ + 2 Adenosine 3',5'-bisphosphate in the Golgi. Chondroitin 6-sulfotransferase, Golgi apparatus, no gene assigned.
- Chondroitin sulfate E (GalNAc4,6diS-GlcA), precursor 2 + UDP-D-glucuronate -> Chondroitin sulfate E (GalNAc4,6diS-GlcA), precursor 3 + H+ + UDP C9H11N2O12P2 in the Golgi. Chondroitin glucuronyltransferase II, Golgi apparatus, no gene assigned.
- Chondroitin sulfate E (GalNAc4,6diS-GlcA), precursor 3 + UDP-N-acetyl-D-glucosamine -> Chondroitin sulfate E (GalNAc4,6diS-GlcA), precursor 4 + H+ + UDP C9H11N2O12P2 in the Golgi. Uridine diphosphoacetylgalactosamine-chondroitin acetylgalactosaminyltransferase II, Golgi, no gene assigned.
- Chondroitin sulfate E (GalNAc4,6diS-GlcA), precursor 4 + 3'-Phosphoadenylyl sulfate -> Chondroitin sulfate E (GalNAc4,6diS-GlcA), precursor 5a + H+ + Adenosine 3',5'-bisphosphate in the Golgi. Chondroitin 4-sulfotransferase, Golgi apparatus, no gene assigned.
- Chondroitin sulfate E (GalNAc4,6diS-GlcA), precursor 5a + 3'-Phosphoadenylyl sulfate -> Chondroitin sulfate E (GalNAc4,6diS-GlcA) proteoglycan + H+ + Adenosine 3',5'-bisphosphate in the Golgi. Chondroitin 6-sulfotransferase, Golgi apparatus, no gene assigned.
- Chondroitin sulfate E (GalNAc4,6diS-GlcA), precursor 4 + 3'-Phosphoadenylyl sulfate -> Chondroitin sulfate E (GalNAc4,6diS-GlcA), precursor 5b + H+ + Adenosine 3',5'-bisphosphate in the Golgi. Chondroitin 6-sulfotransferase, Golgi apparatus, no gene assigned.
- Chondroitin sulfate E (GalNAc4,6diS-GlcA), precursor 5b + 3'-Phosphoadenylyl sulfate -> Chondroitin sulfate E (GalNAc4,6diS-GlcA) proteoglycan + H+ + Adenosine 3',5'-bisphosphate in the Golgi. Chondroitin 4-sulfotransferase, Golgi apparatus, no gene assigned.
- Chondroitin sulfate precursor (GalNAc-GlcA-(Gal)2-Xyl-L-Ser (protein)) + 2 3'-Phosphoadenylyl sulfate -> cs_c,d,e_pre1 + 2 H+ + 2 Adenosine 3',5'-bisphosphate in the Golgi. Chondroitin 6-sulfotransferase, Golgi apparatus, no gene assigned.
- cs_c,d,e_pre1 + UDP-D-glucuronate -> Chondroitin sulfate C (GalNAc6S-GlcA), precursor 2 + H+ + UDP C9H11N2O12P2 in the Golgi. Chondroitin glucuronyltransferase II, Golgi apparatus, no gene assigned.
- Chondroitin sulfate C (GalNAc6S-GlcA), precursor 2 + UDP-N-acetyl-D-glucosamine -> Chondroitin sulfate C (GalNAc6S-GlcA), precursor 3 + H+ + UDP C9H11N2O12P2 in the Golgi. Uridine diphosphoacetylgalactosamine-chondroitin acetylgalactosaminyltransferase II, Golgi, no gene assigned.
- Chondroitin sulfate C (GalNAc6S-GlcA), precursor 3 + 3'-Phosphoadenylyl sulfate -> Chondroitin sulfate C (GalNAc6S-GlcA) proteoglycan + H+ + Adenosine 3',5'-bisphosphate in the Golgi. Chondroitin 6-sulfotransferase, Golgi apparatus, no gene assigned.
- cs_c,d,e_pre1 + 3'-Phosphoadenylyl sulfate -> Chondroitin sulfate D (GlcNAc6S-GlcA2S) precursor 2 + H+ + Adenosine 3',5'-bisphosphate in the Golgi. Chondroitin 2-sulfotransferase, Golgi, no gene assigned.
- Chondroitin sulfate D (GlcNAc6S-GlcA2S) precursor 2 + UDP-D-glucuronate -> Chondroitin sulfate D (GlcNAc6S-GlcA2S), precursor 3 + H+ + UDP C9H11N2O12P2 in the Golgi. Chondroitin glucuronyltransferase II, Golgi apparatus, no gene assigned.
- Chondroitin sulfate D (GlcNAc6S-GlcA2S), precursor 3 + UDP-N-acetyl-D-glucosamine -> Chondroitin sulfate D (GlcNAc6S-GlcA2S), precursor 4 + H+ + UDP C9H11N2O12P2 in the Golgi. Uridine diphosphoacetylgalactosamine-chondroitin acetylgalactosaminyltransferase II, Golgi, no gene assigned.
- Chondroitin sulfate D (GlcNAc6S-GlcA2S), precursor 4 + 3'-Phosphoadenylyl sulfate -> Chondroitin sulfate D (GlcNAc6S-GlcA2S), precursor 5 + H+ + Adenosine 3',5'-bisphosphate in the Golgi. Chondroitin 6-sulfotransferase, Golgi apparatus, no gene assigned.
- Chondroitin sulfate D (GlcNAc6S-GlcA2S), precursor 5 + 3'-Phosphoadenylyl sulfate -> Chondroitin sulfate D (GlcNAc6S-GlcA2S) proteoglycan + H+ + Adenosine 3',5'-bisphosphate in the Golgi. Chondroitin 2-sulfotransferase, Golgi, no gene assigned.
- cs_c,d,e_pre1 + 2 3'-Phosphoadenylyl sulfate -> Chondroitin sulfate E (GalNAc4,6diS-GlcA), precursor 2 + 2 H+ + 2 Adenosine 3',5'-bisphosphate in the Golgi. Chondroitin 4-sulfotransferase, Golgi apparatus, no gene assigned.
- cs,hs_linkage + UDP-N-acetyl-D-glucosamine -> H+ + Heparan sulfate, precursor 1 + UDP C9H11N2O12P2 in the Golgi. Alpha-N-acetylglucosaminyltransferase I, Golgi apparatus, no gene assigned.
- Heparan sulfate, precursor 1 + UDP-D-glucuronate -> H+ + Heparan sulfate, precursor 2 + UDP C9H11N2O12P2 in the Golgi. Heparan glucuronyltransferase II, no gene assigned.
- Heparan sulfate, precursor 2 + UDP-N-acetyl-D-glucosamine -> H+ + Heparan sulfate, precursor 3 + UDP C9H11N2O12P2 in the Golgi. Alpha-N-acetylglucosaminyltransferase II, no gene assigned.
- Heparan sulfate, precursor 3 + UDP-D-glucuronate -> H+ + Heparan sulfate, precursor 4 + UDP C9H11N2O12P2 in the Golgi. Heparan glucuronyltransferase II, no gene assigned.
- Heparan sulfate, precursor 4 + UDP-N-acetyl-D-glucosamine -> H+ + Heparan sulfate, precursor 5 + UDP C9H11N2O12P2 in the Golgi. Alpha-N-acetylglucosaminyltransferase II, no gene assigned.
- Heparan sulfate, precursor 5 + UDP-D-glucuronate -> H+ + Heparan sulfate, precursor 6 + UDP C9H11N2O12P2 in the Golgi. Heparan glucuronyltransferase II, no gene assigned.
- Heparan sulfate, precursor 6 + UDP-N-acetyl-D-glucosamine -> H+ + Heparan sulfate, precursor 7 + UDP C9H11N2O12P2 in the Golgi. Alpha-N-acetylglucosaminyltransferase II, no gene assigned.
- Heparan sulfate, precursor 7 + UDP-D-glucuronate -> H+ + Heparan sulfate, precursor 8 + UDP C9H11N2O12P2 in the Golgi. Heparan glucuronyltransferase II, no gene assigned.
- Heparan sulfate, precursor 8 + UDP-N-acetyl-D-glucosamine -> H+ + Heparan sulfate, precursor 9 + UDP C9H11N2O12P2 in the Golgi. Alpha-N-acetylglucosaminyltransferase II, no gene assigned.
- 4 H2O + Heparan sulfate, precursor 9 + 4 3'-Phosphoadenylyl sulfate -> 4 Acetate + 4 H+ + Heparan sulfate, precursor 10 + 4 Adenosine 3',5'-bisphosphate in the Golgi. GlcNAc N-deacetylase / N-sulfotransferase, no gene assigned.
- Heparan sulfate, precursor 10 -> Heparan sulfate, precursor 11 in the Golgi. Heparosan-N-sulfate-glucuronate 5-epimerase, no gene assigned.
- Heparan sulfate, precursor 11 + 2 3'-Phosphoadenylyl sulfate -> 2 H+ + Heparan sulfate, precursor 12 + 2 Adenosine 3',5'-bisphosphate in the Golgi. Uronyl 2-sulfotransferase, Golgi, no gene assigned.
- Heparan sulfate, precursor 12 + 3 3'-Phosphoadenylyl sulfate -> 3 H+ + Heparan sulfate, precursor 13 + 3 Adenosine 3',5'-bisphosphate in the Golgi. Heparan sulfate 6-sulfotransferase, Golgi apparatus, no gene assigned.
- Heparan sulfate, precursor 13 + 3'-Phosphoadenylyl sulfate -> H+ + Heparan sulfate, precursor 14 + Adenosine 3',5'-bisphosphate in the Golgi. Heparin-glucosamine 3-O-sulfotransferase, no gene assigned.
- Heparan sulfate, precursor 14 + 3'-Phosphoadenylyl sulfate -> H+ + Heparan sulfate, precursor 15 + Adenosine 3',5'-bisphosphate in the Golgi. Heparin-glucosamine 3-O-sulfotransferase, no gene assigned.
- Heparan sulfate, precursor 15 + 3'-Phosphoadenylyl sulfate -> H+ + Heparan sulfate proteoglycan + Adenosine 3',5'-bisphosphate in the Golgi. Heparin-glucosamine 3-O-sulfotransferase, no gene assigned.
- H2O + N-Acetyl-beta-D-glucosaminyl-1,2-alpha-D-mannosyl-1,3-(N-acetyl-beta-D-glucosaminyl-1,2-alpha-D-mannosyl-1,6)-(N-acetyl-beta-D-glucosaminyl-1,4)-beta-D-mannosyl-1,4-N-acetyl-beta-D-glucosaminyl-R -> Asn-X-Ser/Thr + N2m2nmasn (w/o peptide linkage) in the lysosome. Glycosylasparaginase, lysosomal, no gene assigned.
- H2O + N2m2nmasn (w/o peptide linkage) -> N-Acetyl-D-glucosamine + Reducing GlcNAc removed form of n2m2nmasn (w/o peptide) in the lysosome. Endo-beta-N-acetylglucosaminidase, lysosomal, no gene assigned.
- 3 H2O + Reducing GlcNAc removed form of n2m2nmasn (w/o peptide) -> 3 N-Acetyl-D-glucosamine + (alpha-D-mannosyl)2-beta-D-mannosyl-N-acetylglucosamine in the lysosome. Beta-N-acetylhexosaminidase, lysosomal, no gene assigned.
- Glucocerebroside (homo sapiens) + H2O -> Ceramide (homo sapiens) + glc-D in the cytoplasm. Glucosylceramidase, no gene assigned.
- Glycolaldehyde + H2O + NAD+ -> Glycolate C2H3O3 + 2 H+ + NADH in the mitochondrion. Glycolaldehyde dehydrogenase, mitochondrial (EC 1.2.1.21), no gene assigned.
- I-antigen + UDP-N-acetyl-D-glucosamine -> (Gal)3 (Glc)1 (GlcNAc)3 (Cer)1 + H+ + UDP C9H11N2O12P2 in the Golgi. N-acetyllactosaminide beta-1,6-N-acetylglucosaminyl-transferase, no gene assigned.
- 10-formyltetrahydrofolate-[Glu](7) + H2O -> 10-formyltetrahydrofolate-[Glu](6) + glu-L in the extracellular. GGH-10FTHF7GLUe, no gene assigned.
- 10-formyltetrahydrofolate-[Glu](6) + H2O -> 10-formyltetrahydrofolate-[Glu](5) + glu-L in the extracellular. GGH-10FTHF6GLUe, no gene assigned.
- 10-formyltetrahydrofolate-[Glu](5) + 4 H2O -> 10-Formyltetrahydrofolate + 4 glu-L in the extracellular. GGH-10FTHF5GLUe, no gene assigned.
- 10-formyltetrahydrofolate-[Glu](7) + H2O -> 10-formyltetrahydrofolate-[Glu](6) + glu-L in the lysosome. GGH-10FTHF7GLUl, no gene assigned.
- 10-formyltetrahydrofolate-[Glu](6) + H2O -> 10-formyltetrahydrofolate-[Glu](5) + glu-L in the lysosome. GGH-10FTHF6GLUl, no gene assigned.
- 10-formyltetrahydrofolate-[Glu](5) + 4 H2O -> 10-Formyltetrahydrofolate + 4 glu-L in the lysosome. GGH-10FTHF5GLUl, no gene assigned.
- Heptaglutamyl folate (DHF) + H2O -> Haxglutamyl folate (DHF) + glu-L in the extracellular. GGH-7DHFe, no gene assigned.
- Haxglutamyl folate (DHF) + H2O -> Pentaglutamyl folate (DHF) + glu-L in the extracellular. GGH-6DHFe, no gene assigned.
- Pentaglutamyl folate (DHF) + 4 H2O -> 7,8-Dihydrofolate + 4 glu-L in the extracellular. GGH-5DHFe, no gene assigned.
- Heptaglutamyl folate (DHF) + H2O -> Haxglutamyl folate (DHF) + glu-L in the lysosome. GGH-7DHFl, no gene assigned.
- Haxglutamyl folate (DHF) + H2O -> Pentaglutamyl folate (DHF) + glu-L in the lysosome. GGH-6DHFl, no gene assigned.
- Pentaglutamyl folate (DHF) + 4 H2O -> 7,8-Dihydrofolate + 4 glu-L in the lysosome. GGH-5DHFl, no gene assigned.
- Heptaglutamyl folate (THF) + H2O -> Hexaglutamyl folate (THF) + glu-L in the extracellular. GGH-7THFe, no gene assigned.
- Hexaglutamyl folate (THF) + H2O -> Pentaglutamyl folate (THF) + glu-L in the extracellular. GGH-6THFe, no gene assigned.
- Pentaglutamyl folate (THF) + 4 H2O -> 4 glu-L + 5,6,7,8-Tetrahydrofolate in the extracellular. GGH-5THFe, no gene assigned.
- Heptaglutamyl folate (THF) + H2O -> Hexaglutamyl folate (THF) + glu-L in the lysosome. GGH-7THFl, no gene assigned.
- Hexaglutamyl folate (THF) + H2O -> Pentaglutamyl folate (THF) + glu-L in the lysosome. GGH-6THFl, no gene assigned.
- Pentaglutamyl folate (THF) + 4 H2O -> 4 glu-L + 5,6,7,8-Tetrahydrofolate in the lysosome. GGH-5THFl, no gene assigned.
- ser-L + 5,6,7,8-Tetrahydrofolate <-> Glycine + H2O + 5,10-Methylenetetrahydrofolate in the mitochondrion. Glycine hydroxymethyltransferase  reversible  mitochondrial (EC 2.1.2.1), no gene assigned.
- Glycine + H+ + Lipoamide C8H15NOS2 <-> S aminomethyldihydrolipoamide C9H21N2OS2 + CO2 in the mitochondrion. Glycine cleavage complex  lipoamide   mitochondrial (EC 1.4.4.2), no gene assigned.
- S aminomethyldihydrolipoamide C9H21N2OS2 + 5,6,7,8-Tetrahydrofolate -> Dihydrolipoamide C8H17NOS2 + 5,10-Methylenetetrahydrofolate + Ammonium in the mitochondrion. Glycine cleavage system  lipoamide  irreversible  mitochondrial (EC 2.1.2.10), no gene assigned.
- Dihydrolipoamide C8H17NOS2 + NAD+ <-> H+ + Lipoamide C8H15NOS2 + NADH in the mitochondrion. Glycine cleavage complex  lipoamide   mitochondrial (EC 1.8.1, 1.8.1.4), no gene assigned.
- 5,10-Methylenetetrahydrofolate + NAD+ <-> 5,10-Methenyltetrahydrofolate + NADH in the mitochondrion. Methylenetetrahydrofolate dehydrogenase (NAD), mitochondrial (EC 1.5.1.15), no gene assigned.
- 5,10-Methylenetetrahydrofolate + NADP+ <-> 5,10-Methenyltetrahydrofolate + NADPH in the mitochondrion. Methylenetetrahydrofolate dehydrogenase  NADP   mitochondrial (EC 1.5.1.5), no gene assigned.
- Glycine + H+ + Lipoylprotein S2X <-> S Aminomethyldihydrolipoylprotein CH6NS2X + CO2 in the mitochondrion. Glycine cleavage complex  lipoylprotein   mitochondrial (EC 1.4.4.2), no gene assigned.
- S Aminomethyldihydrolipoylprotein CH6NS2X + 5,6,7,8-Tetrahydrofolate -> Dihydrolipolprotein H2S2X + 5,10-Methylenetetrahydrofolate + Ammonium in the mitochondrion. Glycine cleavage complex  lipoylprotein  irreversible  mitochondrial (EC 2.1.2.10), no gene assigned.
- Dihydrolipolprotein H2S2X + NAD+ <-> H+ + Lipoylprotein S2X + NADH in the mitochondrion. Glycine cleavage complex  lipoylprotein   mitochondrial (EC 1.8.1.4), no gene assigned.
- 3-Hydroxy-N6,N6,N6-trimethyl-L-lysine + H+ -> 4-Trimethylammoniobutanal + Glycine in the mitochondrion. Glycine hydroxymethyltransferase, mitochondrial (EC 4.1.2.-), no gene assigned.
- D-glucurono-6,3-lactone + 2 H2O + NAD+ -> D-Glucarate + 3 H+ + NADH in the mitochondrion. D-Glucuronolactone:NAD+ oxidoreductase, mitochondrial (EC 1.2.1.3), no gene assigned.
- Digalactosylceramide + H2O -> D-Galactose + Galactocerebroside (homo sapiens) in the lysosome. Galactosidase, alpha, no gene assigned.
- Galactosyl glucosyl ceramide + H2O -> D-Galactose + Glucocerebroside (homo sapiens) in the lysosome. Beta-galactosidase, no gene assigned.
- Glucocerebroside (homo sapiens) + H2O -> Ceramide (homo sapiens) + glc-D in the lysosome. Glucosylceramidase, no gene assigned.
- Chondroitin sulfate D (GlcNAc6S-GlcA2S), degradation product 3 + H2O -> Chondroitin sulfate D (GlcNAc6S-GlcA2S), degradation product 4 + D-Glucuronate in the lysosome. Beta-glucuronidase, lysosomal, no gene assigned.
- H2O + Hyaluronan -> D-Glucuronate + Hyaluronan degradation product 1 in the lysosome. Beta-glucuronidase, lysosomal, no gene assigned.
- H2O + Hyaluronan degradation product 1 -> N-Acetyl-D-glucosamine + Hyaluronan biosynthesis, precursor 1 in the lysosome. Beta-N-acetylhexosaminidase, lysosomal, no gene assigned.
- 2 H2O + Hyaluronan biosynthesis, precursor 1 -> N-Acetyl-D-glucosamine + D-Glucuronate in the lysosome. Beta-glucuronidase, lysosomal, no gene assigned.
- H2O + Heparan sulfate, degradation product 3 -> N-Acetyl-D-glucosamine + Heparan sulfate, degradation product 4 in the lysosome. Alpha-N-acetylglucosaminidase, lysosomal, no gene assigned.
- H2O + Heparan sulfate, degradation product 4 -> Heparan sulfate, degradation product 5 + L-Iduronate in the lysosome. Alpha-L-iduronidase, lysosomal, no gene assigned.
- H2O + Heparan sulfate, degradation product 8 -> N-Acetyl-D-glucosamine + Heparan sulfate, degradation product 9 in the lysosome. Alpha-N-acetylglucosaminidase, lysosomal, no gene assigned.
- H2O + Heparan sulfate, degradation product 9 -> D-Glucuronate + Heparan sulfate, degradation product 10 in the lysosome. Beta-glucuronidase, lysosomal, no gene assigned.
- H2O + Heparan sulfate, degradation product 14 -> N-Acetyl-D-glucosamine + Heparan sulfate, degradation product 15 in the lysosome. Alpha-N-acetylglucosaminidase, lysosomal, no gene assigned.
- H2O + Heparan sulfate, degradation product 15 -> H+ + Heparan sulfate, degradation product 16 + Sulfate in the lysosome. Iduronate-2-sulfatase, lysosomal, no gene assigned.
- H2O + Heparan sulfate, degradation product 16 -> Heparan sulfate, degradation product 17 + L-Iduronate in the lysosome. Alpha-L-iduronidase, lysosomal, no gene assigned.
- H2O + Heparan sulfate, degradation product 20 -> N-Acetyl-D-glucosamine + Heparan sulfate, degradation product 21 in the lysosome. Alpha-N-acetylglucosaminidase, lysosomal, no gene assigned.
- H2O + Heparan sulfate, degradation product 21 -> H+ + Heparan sulfate, degradation product 22 + Sulfate in the lysosome. Iduronate-2-sulfatase, lysosomal, no gene assigned.
- H2O + Heparan sulfate, degradation product 22 -> Heparan sulfate, degradation product 23 + L-Iduronate in the lysosome. Alpha-L-iduronidase, lysosomal, no gene assigned.
- L-Gulono-1,4-lactone + NADP+ <-> D-glucurono-6,3-lactone + H+ + NADPH in the cytoplasm. Glucuronolactone reductase (EC 1.1.1.20), no gene assigned.
- D-glucurono-6,3-lactone + 2 H2O + NAD+ -> D-Glucarate + 3 H+ + NADH in the cytoplasm. D-Glucuronolactone:NAD+ oxidoreductase (EC 1.2.1.3), no gene assigned.
- gln-L + H2O -> glu-L + Ammonium in the mitochondrion. Glutaminase (mitochondrial) (EC 1.4.1.13, 1.4.7.1, 3.5.1.2), no gene assigned.
- Glyoxylate + H2O + NAD+ -> 2 H+ + NADH + Oxalate in the cytoplasm. Glyoxylate oxidase, no gene assigned.
- Glyoxylate + H+ + NADPH -> Glycolate C2H3O3 + NADP+ in the cytoplasm. Glycolate dehydrogenase (NADP) (EC 1.1.1.79), no gene assigned.
- ATP C10H12N5O13P3 + Glycerol -> ADP C10H12N5O10P2 + Glycerol 3-phosphate + H+ in the mitochondrion. Glycerol kinase (EC 2.7.1.30), no gene assigned.
- Rtotalcoa c + Glycerol 3-phosphate -> Lysophosphatidic acid (homo sapiens) + CoA in the mitochondrion. Glycerol-3-phosphate acyltransferase, no gene assigned.
- H2O + (R)-S-Lactoylglutathione -> Reduced glutathione + H+ + lac-D in the mitochondrion. Hydroxyacylglutathione hydrolase  mitochondrial (EC 3.1.2.6), no gene assigned.
- 2 Reduced glutathione + Hydrogen peroxide <-> Oxidized glutathione + 2 H2O in the mitochondrion. Glutathione peroxidase  mitochondria (EC 1.11.1.9), no gene assigned.
- Oxidized glutathione + H+ + NADPH -> 2 Reduced glutathione + NADP+ in the mitochondrion. Glutathione oxidoreductase (EC 1.8.1.7), no gene assigned.
- 0.1 Dolichyl phosphate D-mannose, human liver homolog + Glucosaminyl-acylphosphatidylinositol -> 0.1 Dolichol phosphate, human liver homolog + H+ + Mannosyl-glucosaminyl-acylphosphatidylinositiol (H2) in the endoplasmic_reticulum. GlcN-acylPI mannosyltransferase, endoplasmic reticulum, no gene assigned.
- Mannosyl-glucosaminyl-acylphosphatidylinositiol (H2) + Phosphatidylethanolamine (homo sapiens) -> Diacylglycerol (homo sapiens) + Phosphoethanolaminyl-mannosyl-glucosylaminyl-acylphosphatidylinositol (H5) in the endoplasmic_reticulum. H2 phosphoethanolaminyl transferase, endoplasmic reticulum, no gene assigned.
- 0.1 Dolichyl phosphate D-mannose, human liver homolog + Phosphoethanolaminyl-mannosyl-glucosylaminyl-acylphosphatidylinositol (H5) -> 0.1 Dolichol phosphate, human liver homolog + H+ + (mannosyl),(phosphoethanolaminyl)-mannosyl-glucosylaminyl-acylphosphatidylinositol (B) in the endoplasmic_reticulum. H5 mannosyltransferase, endoplasmic reticulum, no gene assigned.
- 0.1 Dolichyl phosphate D-mannose, human liver homolog + (mannosyl),(phosphoethanolaminyl)-mannosyl-glucosylaminyl-acylphosphatidylinositol (B) -> 0.1 Dolichol phosphate, human liver homolog + H+ + (dimannosyl),(phosphoethanolaminyl)-mannosyl-glucosylaminyl-acylphosphatidylinositol (H6) in the endoplasmic_reticulum. B mannosyltransferase, endoplasmic reticulum, no gene assigned.
- 0.1 Dolichyl phosphate D-mannose, human liver homolog + (dimannosyl),(phosphoethanolaminyl)-mannosyl-glucosylaminyl-acylphosphatidylinositol (H6) -> 0.1 Dolichol phosphate, human liver homolog + H+ + (trimannosyl),(phosphoethanolaminyl)-mannosyl-glucosaminyl-acylphosphatidylinositol (M4C) in the endoplasmic_reticulum. H6 mannosyltransferase, endoplasmic reticulum, no gene assigned.
- 0.1 Dolichyl phosphate D-mannose, human uterine homolog + (dimannosyl),(phosphoethanolaminyl)-mannosyl-glucosylaminyl-acylphosphatidylinositol (H6) -> 0.1 Dolichol phosphate, human uterine homolog + H+ + (trimannosyl),(phosphoethanolaminyl)-mannosyl-glucosaminyl-acylphosphatidylinositol (M4C) in the endoplasmic_reticulum. H6 mannosyltransferase, endoplasmic reticulum, no gene assigned.
- 0.1 Dolichyl phosphate D-mannose, human uterine homolog + (mannosyl),(phosphoethanolaminyl)-mannosyl-glucosylaminyl-acylphosphatidylinositol (B) -> 0.1 Dolichol phosphate, human uterine homolog + H+ + (dimannosyl),(phosphoethanolaminyl)-mannosyl-glucosylaminyl-acylphosphatidylinositol (H6) in the endoplasmic_reticulum. B mannosyltransferase, endoplasmic reticulum, no gene assigned.
- 0.1 Dolichyl phosphate D-mannose, human uterine homolog + Phosphoethanolaminyl-mannosyl-glucosylaminyl-acylphosphatidylinositol (H5) -> 0.1 Dolichol phosphate, human uterine homolog + H+ + (mannosyl),(phosphoethanolaminyl)-mannosyl-glucosylaminyl-acylphosphatidylinositol (B) in the endoplasmic_reticulum. H5 mannosyltransferase, endoplasmic reticulum, no gene assigned.
- 0.1 Dolichyl phosphate D-mannose, human liver homolog + Mannosyl-glucosaminyl-acylphosphatidylinositiol (H2) -> 0.1 Dolichol phosphate, human liver homolog + H+ + Dimannosyl-glucosaminyl-acylphosphatidylinositol (H3) in the endoplasmic_reticulum. H2 mannosyltransferase, endoplasmic reticulum, no gene assigned.
- Dimannosyl-glucosaminyl-acylphosphatidylinositol (H3) + Phosphatidylethanolamine (homo sapiens) -> Diacylglycerol (homo sapiens) + (mannosyl),(phosphoethanolaminyl)-mannosyl-glucosylaminyl-acylphosphatidylinositol (B) in the endoplasmic_reticulum. H3 phosphoethanolaminyl transferase, endoplasmic reticulum, no gene assigned.
- 0.1 Dolichyl phosphate D-mannose, human liver homolog + Dimannosyl-glucosaminyl-acylphosphatidylinositol (H3) -> 0.1 Dolichol phosphate, human liver homolog + H+ + Trimannosyl-glucosaminyl-acylphosphatidylinositol (H4) in the endoplasmic_reticulum. H3 mannosyltransferase, endoplasmic reticulum, no gene assigned.
- Trimannosyl-glucosaminyl-acylphosphatidylinositol (H4) + Phosphatidylethanolamine (homo sapiens) -> Diacylglycerol (homo sapiens) + (dimannosyl),(phosphoethanolaminyl)-mannosyl-glucosylaminyl-acylphosphatidylinositol (H6) in the endoplasmic_reticulum. H4 phosphoethanolaminyl transferase, endoplasmic reticulum, no gene assigned.
- 0.1 Dolichyl phosphate D-mannose, human uterine homolog + Dimannosyl-glucosaminyl-acylphosphatidylinositol (H3) -> 0.1 Dolichol phosphate, human uterine homolog + H+ + Trimannosyl-glucosaminyl-acylphosphatidylinositol (H4) in the endoplasmic_reticulum. H3 mannosyltransferase, endoplasmic reticulum, no gene assigned.
- 0.1 Dolichyl phosphate D-mannose, human uterine homolog + Mannosyl-glucosaminyl-acylphosphatidylinositiol (H2) -> 0.1 Dolichol phosphate, human uterine homolog + H+ + Dimannosyl-glucosaminyl-acylphosphatidylinositol (H3) in the endoplasmic_reticulum. H2 mannosyltransferase, endoplasmic reticulum, no gene assigned.
- 0.1 Dolichyl phosphate D-mannose, human uterine homolog + Glucosaminyl-acylphosphatidylinositol -> 0.1 Dolichol phosphate, human uterine homolog + H+ + Mannosyl-glucosaminyl-acylphosphatidylinositiol (H2) in the endoplasmic_reticulum. GlcN-acylPI mannosyltransferase, endoplasmic reticulum, no gene assigned.
- ATP C10H12N5O13P3 + Guanosine -> ADP C10H12N5O10P2 + GMP C10H12N5O8P + H+ in the mitochondrion. Guanosine kinase (mitochondrial) (EC 2.7.1.73), no gene assigned.
- ATP C10H12N5O13P3 + GMP C10H12N5O8P <-> ADP C10H12N5O10P2 + GDP C10H12N5O11P2 in the mitochondrion. Guanylate kinase (GMP:ATP), mitochondrial (EC 2.7.4.8), no gene assigned.
- 2 Reduced glutathione + Hydrogen peroxide <-> Oxidized glutathione + 2 H2O in the extracellular. Glutathione peroxidase (EC 1.11.1.9), no gene assigned.
- GTP C10H12N5O14P3 + H2O -> 2-Amino-4-hydroxy-6-(erythro-1,2,3-trihydroxypropyl)dihydropteridine triphosphate + Formate + H+ in the cytoplasm. GTP cyclohydrolase I (EC 3.5.4.16), no gene assigned.
- 2-Amino-4-hydroxy-6-(erythro-1,2,3-trihydroxypropyl)dihydropteridine triphosphate -> 6-Pyruvoyl-5,6,7,8-tetrahydropterin + Inorganic triphosphate in the cytoplasm. 6-pyruvoyltetrahydropterin synthase (EC 4.2.3.12), no gene assigned.
- 6-Pyruvoyl-5,6,7,8-tetrahydropterin + 2 H+ + 2 NADPH -> 2 NADP+ + Tetrahydrobiopterin in the cytoplasm. Sepiapterin reductase (EC 1.1.1.153), no gene assigned.
- H2O + Inorganic triphosphate -> H+ + Phosphate + Diphosphate in the cytoplasm. Inorganic triphosphatase (EC 3.6.1.25), no gene assigned.